PLA2G6: innate immunity interactions
Curated in InnateDB. Organism: Homo sapiens.

- Complex of 3 interactors (physical association; PLA2G6 dna). anti bait coimmunoprecipitation, epithelial cell, cervical cancer cell line, PMID 20881058
- Complex of 3 interactors (physical interaction; PLA2G6 dna). electrophoretic mobility shift assay, PMID 15450207
- PLA2G6 physically interacts with SREBF1 (physical interaction; PLA2G6 dna). electrophoretic mobility shift assay, PMID 15450207